Terpenoid biosynthesis in Zingiber officinale (Ginger) (Amomum zingiber)

Class: Secondary metabolite biosynthesis

Member: (+)-germacrene D synthase, UniProt Q0VHD6, EC 4.2.3.77
  (2E,6E)-farnesyl diphosphate = (+)-germacrene D + diphosphate [RHEA:30427] PMID:16839518
  Cofactors: Mg(2+), Mn(2+), Co(2+), Ni(2+)
  Location: Cytoplasm
  Function: Involved in the biosynthesis of germacrene D. Can use farnesyl diphosphate as substrate, but not geranyl diphosphate. Produces mainly (+)-germacrene D along with germacrene B and a number of minor by-products.
